Organism: Bos taurus
Type: enzyme
General function: Inorganic ion transport and metabolism
Specific function: Stores iron in a soluble, non-toxic, readily available form. Important for iron homeostasis. Iron is taken up in the ferrous form and deposited as ferric hydroxides after oxidation.

## Associated metabolites
Iron

Protein: Ferritin (gene FTH1, UniProt B0JYQ1, BMDBP01945)